Hemin
Danio rerio, Comparative Toxicogenomics Database, MeSH D006427

Hemin results in increased expression of mRNA:
- blvrb, hmox1a, hmox1b (PMID 27671773)
